A KEGG ortholog group

[Reactions catalysed]
2-Phospho-D-glycerate <=> 3-Phospho-D-glycerate (R01518)

[Pathways]
Glycolysis / Gluconeogenesis (map00010)
Glycine, serine and threonine metabolism (map00260)
Methane metabolism (map00680)
Metabolic pathways (map01100)
Biosynthesis of secondary metabolites (map01110)
Microbial metabolism in diverse environments (map01120)
Carbon metabolism (map01200)
Biosynthesis of amino acids (map01230)

[Modules]
Glycolysis (Embden-Meyerhof pathway), glucose => pyruvate (M00001)
Glycolysis, core module involving three-carbon compounds (M00002)
Gluconeogenesis, oxaloacetate => fructose-6P (M00003)

[Functional classification]
Enzymes > 5. Isomerases > 5.4  Intramolecular transferases > 5.4.2  Phosphotransferases (phosphomutases) > 5.4.2.12  phosphoglycerate mutase (2,3-diphosphoglycerate-independent)

The ortholog described above: 2,3-bisphosphoglycerate-independent phosphoglycerate mutase
KEGG ortholog K15635
Symbol: apgM
EC: 5.4.2.12

[Cross-references]
COG: COG3635
GO: 0004619

[References]
Johnsen U and Schonheit P. Characterization of cofactor-dependent and cofactor-independent phosphoglycerate mutases from Archaea. Extremophiles 11:647-57 (2007) doi:10.1007/s00792-007-0094-x
